peginterferon alfa-2b
Type: peptide, approved drug

Targets:
1. Interferon-α/β receptor [IFNAR1|IFNAR2] (agonist, selective; human; PMID 10607680)
2. interferon α/β  receptor 1 [IFNAR1] (agonist, selective; human; PMID 10607680)